Pathway: biotin biosynthesis
Organism: Shewanella sp. (strain MR-7)

Class: Cofactor biosynthesis

Member: Pimeloyl-[acyl-carrier protein] methyl ester esterase, gene bioH (Shewmr7_3882), UniProt Q0HPU6, EC 3.1.1.85
  6-carboxyhexanoyl-[ACP] methyl ester + H2O = 6-carboxyhexanoyl-[ACP] + methanol + H(+) [RHEA:42700]
  Location: Cytoplasm
  Function: The physiological role of BioH is to remove the methyl group introduced by BioC when the pimeloyl moiety is complete. It allows to synthesize pimeloyl-ACP via the fatty acid synthetic pathway through the hydrolysis of the ester bonds of pimeloyl-ACP esters.
  Evidence for the pathway: by sequence model

Sub-pathway: biotin from 7,8-diaminononanoate
Step 2 of 2: Biotin synthase, gene bioB (Shewmr7_2431), UniProt Q0HTY9, EC 2.8.1.6
  (4R,5S)-dethiobiotin + (sulfur carrier)-SH + 2 reduced [2Fe-2S]-[ferredoxin] + 2 S-adenosyl-L-methionine = (sulfur carrier)-H + biotin + 2 5'-deoxyadenosine + 2 L-methionine + 2 oxidized [2Fe-2S]-[ferredoxin] [RHEA:22060]
  Cofactors: [4Fe-4S] cluster, [2Fe-2S] cluster
  Evidence for the pathway: by sequence model
